Pathway: 5-phospho-alpha-D-ribose 1-diphosphate biosynthesis
Organism: Pseudofrankia inefficax (strain DSM 45817 / CECT 9037 / DDB 130130 / EuI1c) (Frankia inefficax)

Class: Metabolic intermediate biosynthesis

Sub-pathway: 5-phospho-alpha-D-ribose 1-diphosphate from D-ribose 5-phosphate (route II)
Step 3 of 3: Ribose 1,5-bisphosphate phosphokinase PhnN, gene phnN (FraEuI1c_3563), UniProt E3J0E1, EC 2.7.4.23
  alpha-D-ribose 1,5-bisphosphate + ATP = 5-phospho-alpha-D-ribose 1-diphosphate + ADP [RHEA:20109]
  Function: Catalyzes the phosphorylation of ribose 1,5-bisphosphate to 5-phospho-D-ribosyl alpha-1-diphosphate (PRPP).
  Evidence for the pathway: by sequence model
